Regulator: SIX2 (SIX homeobox 2)
Organism: Homo sapiens
Source: CollecTRI2
Regulator class: DNA-binding transcription factor
Content: signed links from curated resources and from text mining of abstracts (ExTRI2); counts in brackets are statements of an increase or a decrease

Activated targets (17):
- NANOG (Nanog homeobox): ExTRI2 (3 up, 0 down); PMID 30606720, 31420918
- ATP6AP2 (ATPase H+ transporting accessory protein 2): ExTRI2; PMID 29611334
- DROSHA (drosha ribonuclease III): ExTRI2; PMID 30367465
- PTH (parathyroid hormone): ExTRI2; PMID 8089294
- INS (insulin): ExTRI2 (3 up, 0 down); PMID 27133132, 33446570, 32460030
- SIX3 (SIX homeobox 3): ExTRI2; PMID 29377931, 37873415
- GDNF (glial cell derived neurotrophic factor): ExTRI2, NTNU Curated (8 up, 0 down); PMID 15327782, 31720997, 34233203, 14673635
- ALX1 (ALX homeobox 1): ExTRI2; PMID 30905259
- PAX9 (paired box 9): ExTRI2 (2 up, 0 down); PMID 31765609
- SMURF1 (SMAD specific E3 ubiquitin protein ligase 1): ExTRI2; PMID 27148690
- SOX2 (SRY-box transcription factor 2): ExTRI2 (3 up, 0 down); PMID 30606720, 31420918
- SMAD4 (SMAD family member 4): ExTRI2; PMID 31564506
- CYP24A1 (cytochrome P450 family 24 subfamily A member 1): ExTRI2; PMID 8089294
- ZEB2 (zinc finger E-box binding homeobox 2): ExTRI2; PMID 25348955
- ALX3 (ALX homeobox 3): ExTRI2; PMID 30905259
- OSR1 (odd-skipped related transcription factor 1): ExTRI2; PMID 24598167
- HBEGF (heparin binding EGF like growth factor): ExTRI2; PMID 22437410

Repressed targets (11):
- CCND1 (cyclin D1): ExTRI2; PMID 29218017
- CDH1 (cadherin 1): ExTRI2 (0 up, 8 down); PMID 31012173, 37792303, 29772441, 31090452, 25348955, 37724913
- CTNNB1 (catenin beta 1): ExTRI2; PMID 29611334
- CYP27B1 (cytochrome P450 family 27 subfamily B member 1): ExTRI2; PMID 8089294
- FRS2 (fibroblast growth factor receptor substrate 2): ExTRI2; PMID 25641696
- GLI1 (GLI family zinc finger 1): ExTRI2; PMID 27853247
- MDM2 (MDM2 proto-oncogene): ExTRI2; PMID 24440154
- MSX2 (msh homeobox 2): ExTRI2; PMID 30905259
- TEAD1 (TEA domain transcription factor 1): ExTRI2; PMID 37534182
- WNT4 (Wnt family member 4): ExTRI2 (1 up, 2 down); PMID 38007516, 24744442, 20299358
- WNT9B (Wnt family member 9B): ExTRI2; PMID 22912798

Targets with no sign in the literature, given a positive sign by the database's default rules (9):
- DLG1 (discs large MAGUK scaffold protein 1): ExTRI2; PMID 24699546
- MYCN (MYCN proto-oncogene, bHLH transcription factor): ExTRI2; PMID 34716243
- MYF5 (myogenic factor 5): ExTRI2; PMID 37267426
- MYOD1 (myogenic differentiation 1): ExTRI2; PMID 23637613
- PBX1 (PBX homeobox 1): ExTRI2; PMID 34716243
- SIRT1 (sirtuin 1): ExTRI2; PMID 36170022
- SIX1 (SIX homeobox 1): ExTRI2; PMID 26884396
- SIX2 (SIX homeobox 2): NTNU Curated; PMID 15327782
- VEGFC (vascular endothelial growth factor C): ExTRI2; PMID 37205366
